D-galactosamine and N-acetyl-D-galactosamine degradation

Source: MetaCyc pathway diagram

Identifier: PWY-7395

Processes:
1. H2O + N-acetyl-D-galactosamine 6-phosphate => acetate + D-galactosamine 6-phosphate
   catalysed by: N-acetylgalactosamine-6-phosphate deacetylase; AgaA
2. D-galactosamine 6-phosphate + H2O => ammonium + D-tagatofuranose 6-phosphate
   catalysed by: AgaS
3. ATP + D-tagatofuranose 6-phosphate => ADP + D-tagatofuranose 1,6-bisphosphate + H+
   catalysed by: LacC (needs or is activated by Mg2+, Cs+, Rb+, K+, ammonium) (inhibited by Na+, Li+); PfkA; PfkB
4. D-tagatofuranose 1,6-bisphosphate => D-glyceraldehyde 3-phosphate + DHAP
   catalysed by: tagatose-1,6-bisphosphate aldolase 2 (GatZ, GatY); tagatose-1,6-bisphosphate aldolase 1 (Kba, KbaZ); LacD (inhibited by sodium tetrahydridoborate); D-tagatose-1,6-bisphosphate aldolase (KbaZ, KbaY)
